Category: Nucleobase:cation symporter-2 (NCS2) (TC 2.A.40)
Organism: Homo sapiens
Source: UniProt family, family

Members (3):
SLC23A1, SLC23A2, SLC23A3